MNXR175455: L-galactonolactone dehydrogenase

Reaction: L-galactono-1,4-lactone + 2 an oxidized c-type cytochrome = 3 H(+) + 2 Cytochromes-C-Reduced + L-ascorbate
Mass and charge balanced.
EC numbers: 1.3.2.3 (L-galactonolactone dehydrogenase)

The same reaction in each source database:
- ModelSEED rxn19746 (L-galactonolactone dehydrogenase; GALACTONOLACTONE-DEHYDROGENASE-RXN.c; GLDHase; GLDase; L-galactono-1,4-lactone:ferricytochrome-c oxidoreductase; L-galactono-gamma-lactone dehydrogenase; L-galactono-gamma-lactone:ferricytochrome-c oxidoreductase; galactonolactone dehydrogenase): L-Galactono-1,4-lactone + 2 Cytochromes-C-Oxidized = L-Ascorbate + 3 H+ + 2 Cytochromes-C-Reduced
- ModelSEED rxn19747 (L-galactonolactone dehydrogenase; GALACTONOLACTONE-DEHYDROGENASE-RXN.m; GLDHase; GLDase; L-galactono-1,4-lactone:ferricytochrome-c oxidoreductase; L-galactono-gamma-lactone dehydrogenase; L-galactono-gamma-lactone:ferricytochrome-c oxidoreductase; galactonolactone dehydrogenase): L-Galactono-1,4-lactone + 2 Cytochromes-C-Oxidized = L-Ascorbate + 3 H+ + 2 Cytochromes-C-Reduced
- ModelSEED rxn38107 (L-galactonolactone dehydrogenase; GALACTONOLACTONE-DEHYDROGENASE-RXN.e; GLDHase; GLDase; L-galactono-1,4-lactone:ferricytochrome-c oxidoreductase; L-galactono-gamma-lactone dehydrogenase; L-galactono-gamma-lactone:ferricytochrome-c oxidoreductase; galactonolactone dehydrogenase): L-Galactono-1,4-lactone + 2 Cytochromes-C-Oxidized = L-Ascorbate + 3 H+ + 2 Cytochromes-C-Reduced
